AT2G15325, pathogenesis-related protein LTP9 (Arabidopsis thaliana)
============================================================

Lipid-related gene in the LIPID MAPS Proteome Database (LMP010675). Gene ID 816022. UniProt Q6AWW0.

Synonyms: F27O10.2; F27O10_2
Alternate names: pathogenesis-related protein LTP9
Summary: Predicted to encode a PR (pathogenesis-related) protein. Belongs to the lipid transfer protein (PR-14) family with the following members: At2g38540/LTP1, At2g38530/LTP2, At5g59320/LTP3, At5g59310/LTP4, At3g51600/LTP5, At3g08770/LTP6, At2g15050/LTP7, At2g18370/LTP8, At2g15325/LTP9, At5g01870/LTP10, At4g33355/LTP11, At3g51590/LTP12, At5g44265/LTP13, At5g62065/LTP14, At4g08530/LTP15.
Function: Plant non-specific lipid-transfer proteins transfer phospholipids as well as galactolipids across membranes. May play a role in wax or cutin deposition in the cell walls of expanding epidermal cells and certain secretory tissues (By similarity). {ECO:0000250}.
Similarity: Belongs to the plant LTP family. {ECO:0000305}.
GO function: lipid binding (IEA)
GO process: lipid transport (IEA)
Domains: Bifunctional inhibitor/plant lipid transfer protein/seed storage helical domain; Plant lipid transfer protein/Par allergen